Ethinyl Estradiol
Meleagris gallopavo, Comparative Toxicogenomics Database, MeSH D004997

Interactions in context:
- Ethinyl Estradiol inhibits the reaction [[CYP3A37 protein results in increased metabolism of Aflatoxin B1] which results in increased chemical synthesis of aflatoxin B1-2,3-oxide] (PMID 20707407)
- Ethinyl Estradiol inhibits the reaction [[CYP3A37 protein results in increased metabolism of Aflatoxin B1] which results in increased chemical synthesis of aflatoxin Q1] (PMID 20707407)
- Ethinyl Estradiol inhibits the reaction [CYP3A37 protein results in increased oxidation of Nifedipine] (PMID 20707407)
